N6-Acetyl-L-lysine (cpd01770) in ModelSEED biochemistry

formula C8H16N2O3, charge 0, mass 188.0; SMILES CC(=O)NCCCC[C@H]([NH3+])C(=O)[O-]; InChIKey DTERQYGMUDWYAZ-ZETCQYMHSA-N

Synonyms: (2S)-6-acetamido-2-ammoniohexanoate; (2S)-6-acetamido-2-azaniumylhexanoate; L-lysine, N6-acetyl-; N(6)-acetyl-L-lysine; N-epsilon-acetyllysine; acetyllysine

KEGG C02727; MetaCyc EPSILON-N-ACETYL-L-LYSINE; ChEBI 58260

Formed in:
- Acetyl-CoA + L-Lysine <=> CoA + H+ + N6-Acetyl-L-lysine (rxn00316, EC 2.3.1.-)
- L-Lysine + Acetylphosphate => Phosphate + H+ + N6-Acetyl-L-lysine (rxn01186, EC 2.3.1.32)
Consumed in:
- H2O + N6-Acetyl-L-lysine <=> Acetate + L-Lysine (rxn00318, EC 3.5.1.17)
- 2-Oxoglutarate + N6-Acetyl-L-lysine <=> L-Glutamate + 2-Oxo-6-acetamidocaproate (rxn02830, EC 2.6.1.-, 2.6.1.65)